MBTPS2
Organism: Homo sapiens
Identifier: O43462
Protein name: Membrane-bound transcription factor site-2 protease

Regulation collected from pathway and interaction resources:
1. E2F4 (Transcription factor E2F4) regulates transcription of MBTPS2 [HTRIdb; PMID 17531812]

Intercellular roles and location: intracellular, transmembrane